MNXR206444: reaction in the MetaNetX namespace

Reaction: 5-phospho-alpha-D-ribose 1-diphosphate (MNXM1104453) + H(+) (MNXM1) + AMP (MNXM728294) = alpha-D-Ribose 5-phosphate (MNXM1560737) + ATP (MNXM3)
Mass and charge balanced.
Compounds:
- 5-phospho-alpha-D-ribose 1-diphosphate (MNXM1104453; chebi:58017), C5H8O14P3, charge -5, SMILES O=P([O-])([O-])OC[C@H]1O[C@H](OP(=O)([O-])OP(=O)([O-])[O-])[C@H](O)[C@@H]1O
- H(+) (MNXM1; mnx:PROTON), H, charge 1, SMILES [H+]
- AMP (MNXM728294; chebi:456215), C10H12N5O7P, charge -2, SMILES NC1=NC=NC2=C1N=CN2[C@@H]1O[C@H](COP(=O)([O-])[O-])[C@@H](O)[C@H]1O
- alpha-D-Ribose 5-phosphate (MNXM1560737; vmhM:r5p), C5H9O8P, charge -2, SMILES O=P([O-])([O-])OC[C@@H]1O[C@@H](O)[C@@H](O)[C@H]1O
- ATP (MNXM3; chebi:30616), C10H12N5O13P3, charge -4, SMILES NC1=NC=NC2=C1N=CN2[C@@H]1O[C@H](COP(=O)([O-])OP(=O)([O-])OP(=O)([O-])[O-])[C@@H](O)[C@H]1O

The same reaction in each source database:
- VMH PRPPS: ATP + alpha-D-Ribose 5-phosphate => h + AMP + 5-Phospho-alpha-D-ribose 1-diphosphate
